dolichol phosphate-mannose biosynthesis regulatory protein
KEGG ortholog K09658
Symbol: DPM2

## Reactions catalysed
GDP-mannose + Dolichyl phosphate <=> GDP + Dolichyl phosphate D-mannose (R01009)
UDP-N-acetyl-D-glucosamine + 1-Phosphatidyl-D-myo-inositol <=> UDP + G00143 (R05916)

## Pathways
N-Glycan biosynthesis (map00510)
Glycosylphosphatidylinositol (GPI)-anchor biosynthesis (map00563)
Metabolic pathways (map01100)

## Modules
GPI-anchor biosynthesis, core oligosaccharide (M00065)

## Diseases
Congenital disorders of glycosylation type I (H00118)

## Functional classification
Glycosyltransferase reactions [br08203.html] > Mannosyltransferase reactions
Glycosyltransferase reactions [br08203.html] > N-Acetylglucosaminyltransferase reactions

## Genes in model organisms
Homo sapiens (human): DPM2
Mus musculus (house mouse): Dpm2
Drosophila melanogaster (fruit fly): Dpm2
Arabidopsis thaliana (thale cress): DPMS2
Rattus norvegicus (rat): Dpm2
Danio rerio (zebrafish): dpm2
Schizosaccharomyces pombe (fission yeast): dpm2
Oryza sativa japonica (Japanese rice): 107276486, 9269261

## References
Watanabe R et al. Initial enzyme for glycosylphosphatidylinositol biosynthesis requires PIG-P and is regulated by DPM2. EMBO J 19:4402-11 (2000) doi:10.1093/emboj/19.16.4402
